Aoc3
Organism: Mus musculus
Protein name: Amine oxidase [copper-containing] 3

Ligands in cell-cell communication lists:
Siglecg (Sialic acid-binding Ig-like lectin 10): listed by ConnectomeDB2025; inferred from the human pair; PMID 19861682